Published model iAN840m: Tyrosine, Tryptophan, and Phenylalanine Metabolism
Organism: an organism that the file does not name
18 reactions and 22 genes.
The model file names no subsystems; reactions are grouped by the subsystem or pathway that their identifiers have in BiGG, VMH, KEGG or MetaCyc, so a group may be only a fragment of its pathway.

reaction | equation | compartment | EC | gene rule | PMID
PHETA1: phenylalanine_transaminase | 2 Oxoglutarate + L Phenylalanine <=> L Glutamate + Phenylpyruvate_C9H7O3 | cytosol | 2.6.1.1, 2.6.1.5, 2.6.1.57 | aspC or hisC or tyrB | -
TYRTA: tyrosine_transaminase | 2 Oxoglutarate + L Tyrosine <=> 3 4 Hydroxyphenyl pyruvate + L Glutamate | cytosol | 2.6.1.1, 2.6.1.5, 2.6.1.57 | aspC or hisC or tyrB | -
PPND: prephenate_dehydrogenase | NAD+ + Prephenate_C10H8O6 <=> 3 4 Hydroxyphenyl pyruvate + CO2_CO2 + Nicotinamide adenine dinucleotide reduced | cytosol | 1.3.1.12 | pheA or pheA2 or tyrA | -
IGPS: indole 3 glycerol phosphate synthase | 1 2 Carboxyphenylamino 1 deoxy D ribulose 5 phosphate + H_H <=> C 3 Indolyl glycerol 3 phosphate + CO2_CO2 + H2O_H2O | cytosol | 4.1.1.48 | trpC | -
TRPS1: tryptophan synthase (indoleglycerol phosphate) | C 3 Indolyl glycerol 3 phosphate + L Serine => Glyceraldehyde 3 phosphate + H2O_H2O + L Tryptophan | cytosol | 4.2.1.20 | trpA and trpB | -
TRPS3: tryptophan synthase (indoleglycerol phosphate) | C 3 Indolyl glycerol 3 phosphate <=> Glyceraldehyde 3 phosphate + Indole_C8H7N | cytosol | 4.1.2.8, 4.2.1.20 | trpA and trpB | -
TRPS2: tryptophan synthase (indole) | Indole_C8H7N + L Serine => H2O_H2O + L Tryptophan | cytosol | 4.2.1.122, 4.2.1.20 | trpA and trpB | -
DDPA: 3 deoxy D arabino heptulosonate 7 phosphate synthetase | D Erythrose 4 phosphate + H2O_H2O + Phosphoenolpyruvate_C3H2O6P => 2 Dehydro 3 deoxy D arabino heptonate 7 phosphate + Phosphate_HO4P | cytosol | 2.5.1.54 | aroF or aroG or aroH | -
DHQS: 3 dehydroquinate synthase | 2 Dehydro 3 deoxy D arabino heptonate 7 phosphate => 3 Dehydroquinate + Phosphate_HO4P | cytosol | 4.2.3.4 | aroB | -
PSCVT: 3 phosphoshikimate 1 carboxyvinyltransferase | Phosphoenolpyruvate_C3H2O6P + Shikimate 5 phosphate <=> 5 O 1 Carboxyvinyl 3 phosphoshikimate + Phosphate_HO4P | cytosol | 2.5.1.19 | aroA | -
CHORS: chorismate_synthase | 5 O 1 Carboxyvinyl 3 phosphoshikimate => chorismate_C10H8O6 + Phosphate_HO4P | cytosol | 4.2.3.5 | aroC | -
ANS: anthranilate_synthase | chorismate_C10H8O6 + L Glutamine => Anthranilate_C7H6NO2 + L Glutamate + H_H + Pyruvate_C3H3O3 | cytosol | 4.1.3.27 | trpE2 and trpG | -
ANPRT: anthranilate_phosphoribosyltransferase | Anthranilate_C7H6NO2 + 5 Phospho alpha D ribose 1 diphosphate => Diphosphate_HO7P2 + N 5 Phospho D ribosyl anthranilate | cytosol | 2.4.2.18 | trpD | -
PRAIi: phosphoribosylanthranilate isomerase (irreversible) | N 5 Phospho D ribosyl anthranilate <=> 1 2 Carboxyphenylamino 1 deoxy D ribulose 5 phosphate | cytosol | 5.3.1.24 | trpC | -
PPNDH: prephenate_dehydratase | H_H + Prephenate_C10H8O6 => CO2_CO2 + H2O_H2O + Phenylpyruvate_C9H7O3 | cytosol | 4.2.1.51, 4.2.1.91 | pheA | - Closed in the default model.
SHK3Dr: shikimate_dehydrogenase | 3 Dehydroshikimate + H_H + Nicotinamide adenine dinucleotide phosphate reduced <=> NADP+ + Shikimate_C7H9O5 | cytosol | 1.1.1.25, 1.1.1.282 | YP0245 or YP2244 | -
SHKK: shikimate_kinase | ATP_C10H12N5O13P3 + Shikimate_C7H9O5 => ADP_C10H12N5O10P2 + H_H + Shikimate 5 phosphate | cytosol | 2.7.1.71 | aroK or aroL | -
CHORM: chorismate_mutase | chorismate_C10H8O6 => Prephenate_C10H8O6 | cytosol | 5.4.99.5 | pheA or pheA2 or tyrA | -